Text mining of the figure suggests these Mus musculus genes: tor, Atg7, Atg3, Bel

Caption: Interplay between autophagy and apoptosis: An alternative to Atg1-dependent pathway could be the Tor-induced autophagy or Atg6/Beclin dependent autophagy. Initial low level stress detected by TOR might activate autophagy response by ATG4 mediated proteolytic cleavage of ATG8, and the exposed C-terminal glycine in ATG8 might be conjugated to PE(phosphatidylethanolamine) through the catalytic actions of the E1-like and E2-like enzymes of putative Leishmania homologs of ATG7 and ATG3 respectively. This is followed by the binding of ATG5-12 complex and autophagosome formation. The interplay between autophagy and apoptosis might be controlled by ATG6/Beclin or calpain processed ATG5 during high cellular level of stress. The presence of a BH3 domain-containing BH3AQP indicates the possible presence of Bcl-like protein whose interaction with cleaved ATG5 fragment might trigger apoptosis-like death in Leishmania.
Paper: The ultimate fate determinants of drug induced cell-death mechanisms in Trypanosomatids. Payel Das, et al. Int J Parasitol Drugs Drug Resist. 2021 Apr;15:81-91. PMC7900639, F1
Pathway figure: Interplay between autophagy and apoptosis: An alternative to Atg1-dependent pathway could be the Tor-induced autophagy or Atg6/Beclin dependent autophagy
